Possible Homo sapiens genes, matched automatically to the figure's text: TLR7, TLR6, IL12A, IL12B, TLR9, TLR4, TLR8, TLR3, TLR1, TLR2, TLR5, TLR10

Caption: Multifunctionality of Man-HA-MnO2 NPsaaMnO2 particles (~15 nm) are entrapped in hyaluronic acid (HA) with mannan molecules attached. When Man-HA-MnO2 NPs are recognized and uptaken by mannose receptor of TAMs, hyaluronic acid (HA) reprograms anti-inflammatory, pro-tumoral M2 TAMs to pro-inflammatory, antitumor M1 macrophages, which might be via a TLR2-MyD88-IRAK1-TRAF6-PKCζ-NK-κB-dependent pathway. The reprogrammed M1 macrophages secrete high level of IL-12, IFN-γ and H2O2. The high reactivity of MnO2 NPs toward H2O2 allows for the simultaneous production of O2 and Mn2+ ions and regulation of pH of tumor hypoxia. Once MnO2 NPs are reduced into Mn2+ ions, they exhibit strong enhancement in both T1- and T2-weighted MRI.
Paper: Bioconjugated Manganese Dioxide Nanoparticles Enhance Chemotherapy Response by Priming Tumor-Associated Macrophages toward M1-like Phenotype and Attenuating Tumor Hypoxia. Manli Song, et al. ACS Nano. ;10(1):633-647. PMC5242343, Scheme 1
Pathway figure: Multifunctionality of Man-HA-MnO2 NPsaaMnO2 particles (~15 nm) are entrapped in hyaluronic acid (HA) with mannan molecules attached
